Disease: Anisakiasis
KEGG disease H01058
Category: Parasitic infectious disease

Anisakiasis is an acute gastrointestinal disease caused by infection with the larval stages of herring worm (Anisakis spp.) or the cod worm (Pseudoterranova decipiens). Humans can be accidental hosts by consuming raw or undercooked fish. Anisakiasis occurs throughout the world, with foci in north Asia and western Europe. After ingestion, larvae penetrate the gastrointestinal mucosa and there is severe abdominal pain, with nausea and vomiting. Some patients develop syndromes exhibiting clinical manifestations of allergy.

[Pathogens]
* Anisakis simplex
* Pseudoterranova decipiens
* Anisakis pegreff

[Classification]
* Human diseases in ICD-11 classification > 01 Certain infectious or parasitic diseases > Parasitic diseases > Helminthiases > Diseases due to nematodes > 1F61  Anisakiasis
* Genome-based classification of infectious diseases > Parasitic infections (animals) > Infections caused by nematodes

[Cross-references]
* ICD-11: 1F61
* MeSH: D017129

[References]
* Dorny P et al. Emerging food-borne parasites. Vet Parasitol 163:196-206 (2009) doi:10.1016/j.vetpar.2009.05.026
* Chai JY et al. Fish-borne parasitic zoonoses: status and issues. Int J Parasitol 35:1233-54 (2005) doi:10.1016/j.ijpara.2005.07.013
* Nawa Y et al. Sushi delights and parasites: the risk of fishborne and foodborne parasitic zoonoses in Asia. Clin Infect Dis 41:1297-303 (2005) doi:10.1086/496920
